perfluorooctane sulfonic acid
Phalacrocorax carbo, Comparative Toxicogenomics Database, MeSH C076994

Perfluorooctane sulfonic acid results in increased expression of mRNA:
- GPX1, GSTA3 (PMID 18611081)

Perfluorooctane sulfonic acid results in decreased expression of mRNA:
- HSP90B1, HSPA8 (PMID 18611081)
